Sex‐related differential susceptibility to ponatinib cardiotoxicity and differential modulation of the Notch1 signalling pathway in a murine model
Sex‐related differential susceptibility to ponatinib cardiotoxicity and differential modulation of the Notch1 signalling pathway in a murine model. Rosalinda Madonna, et al. J Cell Mol Med. 2022 Mar;26(5):1380-1391. PMC8899159, F5

Upstream network analysis of male and female mice exposed to ponatinib and Notch‐1 signalling inhibition. Panel A‐B: The image shows upstream activation of the β‐oestradiol gene (A) in female PON‐treated compared to female vehicle‐treated mice, resulting in a z‐score of 4.28, and the upstream activation of inducible nitric oxide synthase (NOS2) gene (B) in male PON‐treated compared to male PON+siRNA‐Notch1‐treated mice, resulting in a z‐score of 2.03 respectively. Blue colour keys indicate inhibited regulators, while orange ones indicate the activated regulators. The intensity of colours is proportional to the score prediction value. z scores >2.0 indicate that a molecule and/or function is activated

Automatic matches of the figure's words to Homo sapiens gene names (unchecked): NFKBIA, PPARG, RXRA, IRS1, ESR2, NOS2, IFNG, JUN, HIF1A, FOXO1, MICE, TP53, MYC, TGFB1, SMAD3, SRF, SP1, CTNNB1
